Transcription factor: z (zeste)
Species: Drosophila melanogaster
Database: DroID transcription factor to gene interactions

Targets from REDfly-18-JAN-11 (1):
Eip74EF

Targets from modENCODE-24-JAN-11 (1203):
Socs16D, pnut, HDAC1, CG15111, CG6424, Gbs-70E, robo2, Akap200, hep, atos, REPTOR, AnxB11, BCL7-like, ND-MLRQ, Spn, scny, mei-W68, ome, CG14502, Edc3, CG8188, RpS13, Ctu2, Galphai, Src42A,
CG14478, Pp2A-29B, RpL13A, CG3036, CG31141, CG42699, DnaJ-1, sv, apt, pico, put, upd1, Sik3, kmr, Dora, FBgn0031464, CG17266, FBgn0265434, rpr, gfzf, SCCRO3, l(3)05822, 14-3-3zeta, CG10802, jvl,
Baldspot, Rbbp5, nemy, CdGAPr, Vha100-2, polo, Atg13, SecS, RhoGAPp190, Rox8, hts, Coq9, Ttc7, CstF64, pps, Cpsf160, cib, CG7029, CG9338, Gli, Sf3b5, Dph4, CG17272, Rubicon, wgn,
CG10466, CG15535, exu, CG6497, sima, sty, Nf-YB, Arp2, toe, JIL-1, Dark, Pdss2, CG44838, Usp30, CG12576, CG5757, IntS4, Pabp2, sau, aPKC, Nedd4, jigr1, sofe, Timp, Atg18a,
ap, CG3777, rtv, Abl, BtbVII, Ice1, Rab10, Df31, vimar, CG3609, Kcmf1, CG4768, Or88a, ATPCL, for, Mvb12, lncRNA:CR42862, CG13319, Bicra, elm, kni, Or67c, CG12395, mri, svp,
Pez, CG8066, ps, Blimp-1, Vps33B, slou, CG12730, Kap3, ksh, bai, AstA-R1, nub, CG10462, CG8839, cdi, rudhira, sqd, Rpn8, CG2225, Sps1, HmgZ, CG9003, grh, HIPP1, mRpS16,
cnn, CLIP-190, Toll-9, Pef, Src64B, Tgi, Pbp49, CG11986, Fer1HCH, FBXO11, slp1, CG13876, dmpd, spartin, bel, Atx2, AspRS, CG12112, FBgn0003888, Galphaq, ebd1, Ntf-2, pnt, Sirt1, wech,
qless, Cap-H2, dom, CG31021, JTBR, CG34116, skd, Unc-115a, Pak, Ino80, HmgD, CG15118, CG7156, fus, eIF6, CG15602, trsn, Pi3K92E, CG17129, Dis3l2, RpL32, tara, Bacc, tkv, in,
CycB, Sec13, Arms, grn, bchs, comm, Ccdc58, CG11069, lama, mor, Sgf29, DnaJ-H, dlp, CG8468, Rab8, Upf1, Dhps, Indy, Acf, CG5986, Kr, raskol, RhoGEF2, CG31922, Sara,
CG11791, HnRNP-K, CG1806, l(2)SH0834, dos, Prosap, milt, sona, Hmt4-20, Kap-alpha3, CG10479, sd, HPS4, Dyro, TAF1C-like, CG4230, Mvl, Inx2, Fhos, bbc, MEP-1, THADA, hth, cad, sktl,
CalpA, salm, a6, Syx5, Sdc, mahe, arr, fwe, mRpL33, mbl, AnxB9, Dpit47, CG17598, CrebA, Amun, sax, eff, hang, Gbeta13F, MTA1-like, CG12895, Utx, Sas-4, ph-p, CG14818,
CG42353, Cka, Sam-S, e(y)2b, grnd, Abcd3, AP-2alpha, FBgn0005630, pod1, HGTX, Slu7, emc, Gp150, pros, TAF1B, Ric, Non2, mam, DCP2, mRpS21, Med, atilla, nclb, CG33217, Myc,
Pep, CG13606, bin3, ave, FBgn0000556, insc, NAT1, CG6066, Lasp, ttk, Grp170, abd-A, CG15233, Neto, mRpS26, Rho1, RpL21, CG7133, U4-U6-60K, C3G, Atu, ben, nrv1, CG13921, mub,
Wdr33, snu, CG8034, CG12991, Lmpt, CG2224, odd, CG14563, jumu, GlnRS, CkIalpha, CG17807, CG42238, sprt, slp2, Sema1b, CG11741, CG14400, CG11180, MAN1, Zip99C, RpL18A, GstS1, Zip102B, mys,
NdufA3, Rtnl1, SF2, Kr-h1, Pcyt1, dj-1beta, drm, AGO1, twr, CG10949, Rcd-1, Uba1, CG34007, PPP4R2r, chb, RpL7-like, CG31211, CG5493, Ggamma30A, CG32590, how, CG9577, CG8003, Arf6, tio,
Ptpmeg, PGAP5, pxb, CG34164, Pkc98E, ush, gcm, Cys, HDAC4, Ythdf, RNF220, Prosbeta5, Sbf, lic, UQCR-Q, trbl, Cda4, Eip75B, CDase, CG4174, CG33474, CG34451, SIFaR, AGO2, Nmda1,
Flo1, l(3)L1231, CG32694, Socs36E, conv, aux, Akt, fry, CG32845, UbcE2M, Apl, Fcp3C, Tudor-SN, kermit, CG34150, tsh, Ser, bap, pkaap, GstT4, CG3386, S, SMC5, CG8414, MESR4,
Mccc1, CG2246, mTor, Vml, corto, FBgn0000054, Usp5, E(spl)mbeta-HLH, FBgn0011571, wts, La, CycA, Sema1a, SkpA, fz2, swm, Vinc, osi, Rap1, sob, pum, Mrm2, CG5861, CG3625, ss,
CG8312, Pop1, E23, Fancm, wap, eEF1gamma, Eb1, zld, Membrin, bero, Grx5, Toll-6, Mrtf, CG2182, rdgA, Pdrg1, RanBPM, CG11629, Plap, CG10543, l(3)76BDm, Tango5, sba, CG10274, gro,
clu, run, HDAC6, FBgn0259700, Pax, dup, CG34348, CG5916, RtGEF, Enoph, flw, CG14757, srl, Hph, ast, sws, Fem-1, CG9752, CG30394, P5CDh1, RpL29, Eip63E, Fpgs1, CG9346, shi,
CG1486, CG7484, CG11825, CG2698, CG32102, Ppa, NiPp1, Ire1, dpr18, CG16721, dnc, CG30278, Kpc1, Gclc, Keap1, E(spl)m8-HLH, TppII, nau, Rpt1, Tspo, LpR2, CG42489, CG1888, Npc1a, Tob,
Mad, ttm2, fok, stai, Atg17, Grip75, Sumo, RpLP0-like, Usp15-31, Usp47, cact, CG17002, CG11109, CG1910, PGAP3, Evi5, noc, hrg, Lrch, CtsF, ND-MWFE, RpS4, Cdk4, asf1, kis,
chm, CG1578, thr, CG1307, CG3655, eyg, CG12054, CG5808, Nrx-IV, POLDIP2, Usp2, tna, E(spl)m7-HLH, Rbfox1, ac, CG42361, SMSr, bun, CG8036, Ndfip, PlexB, Spg7, CG16972, mav, ewg,
lap, CG31041, CG7943, Art1, Pdk1, Agpat2, cora, robo1, unk, mRpL53, upd2, PKD, fj, vir-1, tay, H15, CG15743, ebi, lqf, smid, Sox102F, Drgx, bowl, e(y)3, Lint-1,
CG13784, CG43980, alph, TP53INP, CG5273, Mcm5, Magi, tou, lawc, chrb, Inx3, cpa, CG10283, Mcr, Galphao, Vps8, ssp3, CG32767, Itpr, Ubc10, CRIF, CG42272, Stat92E, wbl, CG30122,
pit, CG6398, fkh, puc, CG42360, Pdha, fax, FBgn0085333, Sans, Cpr, CG10055, Sec20, FBgn0019643, Pif1B, rempA, dikar, Pect, eRF1, CG9416, Dp, ppl, tacc, IKKbeta, CG2991, CG5880,
FBgn0029128, Cdk5alpha, Dyrk2, Sec23, Cerk, CG34228, Pur-alpha, robl, gish, bi, CG13698, GEFmeso, GstO1, Cln7, Scsalpha2, mth, Cul5, blw, Tdg, CG31516, Dys, RecQ5, CG42676, cysu, east,
Scsalpha1, shot, His4r, BORCS6, vn, CG31313, kay, akirin, lin-52, Cul1, CG31612, Arpc2, Fbxl7, CkIIalpha-i1, aru, CIAPIN1, Hus1-like, msb1l, Spps, CG5065, Ten-m, snz, Tmem131, Sfp65A, Sec61alpha,
brat, ATPsynbeta, CG5033, CG17068, uzip, CG30016, RhoGEF3, RIOK2, FBgn0026370, Rga, ctrip, Fkbp14, sns, CG14301, Opa1, Dhdds, Serinc, kra, Cap-G, Paip1, Hrb27C, Ae2, Esyt2, pdm2, Uev1A,
sgg, Taf8, Slik, ct, eIF4A, CG3829, CG8578, CG5953, Cyp18a1, CG11396, spd-2, Rab18, kuz, CG3097, CG10914, Fer2LCH, hb, CG7564, Rgl, shep, robls54B, Psf3, CG4707, CG12402, vir,
neur, Coa8, Der-1, cv, l(3)neo38, kuk, velo, Sys1, cbt, CG13609, mRpL32, Nup153, PH4alphaEFB, FBgn0086899, CG6961, mirr, CG7272, LanB2, eIF4E1, norpA, dnr1, Syx17, CG3434, Mapmodulin, stg,
cpb, CG13380, Prm, CG14657, nmo, boi, EcR, CG5946, CG1824, CG45263, sano, smo, Snx27, Xe7, Bsg, CG2003, Hsc70-3, Hil, CG10005, gkt, CG13476, mRpL55, CG31224, FipoQ, grau,
Fas3, CG13398, RapGAP1, Usp10, ImpL2, ena, kibra, ringer, PH4alphaMP, mi, CG8173, bocks, CG18596, psq, tx, Trf4-1, CycE, rdgBbeta, sc, E(spl)malpha-BFM, Fit1, CG31121, Pde11, chn, Spec2,
htl, CG30496, CG32066, CG18536, PGAP1, FucT6, Su(dx), Pp2B-14D, CG2887, galla-1, cav, mRpS18C, fz3, miple2, Hipk, RN-tre, Cat, ArgRS, Nnf1a, par-6, comm2, smp-30, RabX1, dbo, mbt,
kek5, l(2)k01209, Dlc90F, nero, CG12159, FAM21, ATPsynCF6, dve, chic, Psc, nyo, par-1, Ankle2, dap, LanB1, Dr, CG6834, lost, Deaf1, edl, Hyls1, N, Xbp1, Lam, Hel25E,
MAPk-Ak2, U2A, Su(Tpl), nab, CG1440, CG31626, Cypl, CG3634, ari-2, CG9114, ATPsynD, CG8303, sordd2, CG14629, Trp1, Sec16, osa, CG43867, CG8192, CG33325, Ptr, klar, Ncoa6, Hex-A, RhoGAP93B,
Lint-O, baf, crol, dpr2, Prosalpha6, Asx, ckn, CG2691, Rpp25, FER, Zasp52, lectin-22C, Apc, Cp110, Nop17l, CG9410, CG10803, wdn, Vamp7, CG33229, CG7326, tmod, trn, CG10804, CG8319,
Ance-5, Naa35, ClpX, FBgn0001981, CkIIbeta, pins, MESK2, eEF2, FBgn0025683, Phs, CG10809, CG32313, Son, CG9988, Dfd, CG5715, Toll-7, Gk1, rt, D, Optix, crb, jing, Dip-C, Pif1A,
Ubqn, CG17121, hbn, ph-d, ex, CG13917, JhI-21, CG10011, brwl, Meltrin, CG5013, rho-4, CycK, Spase22-23, Nrg, FBgn0013984, flfl, Alh, CG3281, CG6805, Thor, CG2924, nsl1, bdg, CG13001,
Su(H), Droj2, Sbds, indra, vvl, CG13894, mtgo, twin, Ptpmeg2, Best1, CG15771, Nprl3, CG2875, Mrp4, Pop4, dco, Hr39, lig, ND-SGDH, rib, Pcif1, heph, SPoCk, fs(1)h, FBgn0050497,
tty, mRpL17, FBgn0029082, RpL35A, foi, gpp, MED27, CG31122, gzl, Nuak, Chi, Glut4EF, mim, lili, Dok, Diap1, pyd, Atpalpha, tutl, nrv2, Mlc-c, Ptip, SNF4Agamma, CG1344, dgrn,
Saysd1, CG14995, Krn, Ubi-p5E, FBgn0033466, Arf1, lwr, CG7115, CSN8, FoxK, NFAT, Trl, Vha68-1, Fur1, Prp4k, E(spl)mgamma-HLH, CG8441, S6KL, CG3939, Mbs, GATAd, CG44774, CG5098, rn, CG4455,
Dd, Flo2, CG15387, Su(z)2, Dhod, Oscillin, Daxx, CG8155, FBgn0261014, dome, CG30015, eya, aurA, CG12896, Ntan1, BNIP3, RasGAP1, Asph, CG15390, Ssdp, Awh, elav, CycG, Invadolysin, Mic26-27,
Syx1A, FBgn0262735, CG33155, Cortactin, prtp, Ip6k, CG34347, jar, cnc, anne, lin-28, Sting, Aptx, CG32795, CG18731, Mnt, Tollo, MED7, CG32576, ana3, Dlic, Vha16-1, Oatp74D, CG16717, Mybbp1A,
Itgbn, NKAIN, rdx, CG42542, tub, Vps50, coro, RpS14a, upSET, CCT7, CG17078, Wnt4, gammaCOP, knrl, scyl, FBgn0004009, CBP, dgo, Hrb87F, CG9406, ZnT41F, chif, lncRNA:CR9162, Wnt6, Fibp,
eas, Rm62, Synd, wcy, crp, ras, seq, spt4, CG17600, fwd, stet, CG13326, dpn, Rpn6, en, Atxn7, Con, cg, caps, stx, Nhe1, ago, drpr, CG32407, FBgn0010575,
CG31886, AcCoAS, Saf-B, Prx6b, ytr, pad, lolal, 14-3-3epsilon, beta4GalNAcTA, ERR, Mef2, CG7879, RpL35, RhoGAP71E, SoxN, B52, Larp4B, nolo, wdb, pall, FBgn0029173, Hrb98DE, ec, sdk, CG9945,
mid, Prp39, CG11076, shg, nej, CG2186, Lk6, Atg12, RpL36, Btk, CG3847, numb, Pfrx, Abp1, Prx6c, Sps2, sfl, CG4293, CG14270, lncRNA:CR30055, RpS30, CG9377, spi, lab, FBgn0037636,
CG11857, Oatp30B, CG10600

Targets from modENCODE-24-JAN-11,REDfly-18-JAN-11 (4):
- dpp (decapentaplegic)
- Ubx (Ultrabithorax)
- w (white)
- z (zeste)
